# Lofepramine hydrochloride (JAN/USAN)
KEGG drug D01285
Also called: Amplit (TN)

## Properties
* Formula: C26H27ClN2O. HCl
* Exact mass: 454.1579
* Mol weight: 455.42

## Efficacy
* Antidepressant, Serotonin-noradrenaline reuptake inhibitor (SNRI)

## Targets
* SLC6A4 (HTT)
* SLC6A2 (NAT1)

## Pathways of the targets
* Synaptic vesicle cycle (hsa04721)
* Serotonergic synapse (hsa04726)

## Class
* Neuropsychiatric agent
* DG01730  Non-selective monoamine reuptake inhibitor
* DG01728  Tricyclic antidepressant

## Classification
* Anatomical Therapeutic Chemical (ATC) classification > N NERVOUS SYSTEM > N06 PSYCHOANALEPTICS > N06A ANTIDEPRESSANTS > N06AA Non-selective monoamine reuptake inhibitors > N06AA07 Lofepramine
* Drug groups > Neuropsychiatric agent > DG01730  Non-selective monoamine reuptake inhibitor > DG00932  Lofepramine
* Drug groups > Neuropsychiatric agent > DG01728  Tricyclic antidepressant > DG00932  Lofepramine
* Target-based classification of drugs > Transporters > Solute carrier family > SLC6 > SLC6A2 (NAT1)
* Target-based classification of drugs > Transporters > Solute carrier family > SLC6 > SLC6A4 (HTT)

## Comment
* ATC code: N06AA07
* Chemical structure group: DG00932

## Cross-references
* CAS: 26786-32-3
* PubChem: 7848348
* ChEBI: 31780
* LigandBox: D01285
* J-GLOBAL: J345.200J
